MNXR143900: reaction in the MetaNetX namespace

Reaction: UDP (MNXM1102128) + H(+) (MNXM1) + eupatolitin 3-glucoside (MNXM737778) = UDP-alpha-D-glucose (MNXM1364019) + eupatolitin (MNXM52964)
Mass and charge balanced.
EC numbers: 2.4.1

The same reaction in each source database:
- MetaCyc RXN-13904: UDP-alpha-D-glucose + eupatolitin => eupatolitin 3-glucoside + UDP
- ModelSEED rxn47335: UDP-glucose + Eupatolitin = UDP + eupatolitin 3-O-glucoside
